Paraquat hijacks the pentose phosphate pathway to induce oxidative stress and cell death
Metabolic Investigations of the Molecular Mechanisms Associated with Parkinson’s Disease. Robert Powers, et al. Metabolites. 2017 Jun;7(2):22. PMC5487993, F9

Paraquat hijacks the pentose phosphate pathway to induce oxidative stress and cell death. Our results demonstrate that paraquat induces an increase in the PPP (highlighted in green), which is reflected by an increase in glucose uptake, and in glucose 6-phosphate, glucono 1,5-lactone, erythrose 4-phosphate, and fructose 6-phosphate content (red arrows). In addition, paraquat decreases glycolysis as demonstrated by a decrease in 3-phosphoglycerate, alanine and lactate levels (green arrows). These metabolic changes were also paralleled by: (1) an increase in G6PD (the rate-limiting enzyme in the PPP), and the expression levels of citrate synthase, pyruvate kinases M1/M2; and (2) a decrease in lactate dehydrogenase A/B chains, which participate in glycolysis and the TCA cycle (highlighted in orange). Paraquat also induced an increase in citrate accumulation which is associated to the well-known inhibitory effect on aconitase (highlighted in orange). An abnormal increase in citrate levels has been reported to exert an inhibitory effect on glycolysis by allosteric inhibition of PFK (broken red line), which explains why an increase glucose uptake and impaired TCA cycle is not translated to an upregulation in glycolysis. Modulation of G6PD levels and activity was directly linked to paraquat toxicity and oxidative stress. 6-AN, 6-aminonicotinamide, ACO, aconitase or aconitate hydratase (EC:4.2.1.3; ADC, aspartate 4-decarboxylase (EC:4.1.1.12); ALDO, fructose-bisphosphate aldolase (EC:4.1.2.13); ALT, alanine transaminase (EC:2.6.1.2); CS, citrate synthase (EC:2.3.3.1); FBP, fructose-1,6-bisphosphatase I (EC:3.1.3.11); FUM, fumarate hydratase (EC:4.2.1.2); G6PD, glucose-6-phosphate 1-dehydrogenase (EC:1.1.1.49); GAPDH, glyceraldehyde 3-phosphate dehydrogenase (EC:1.2.1.12); GLDH, glutamate dehydrogenase, (EC: 1.4.1.2); GLS, glutaminase (EC: 3.5.1.2); GOT1, aspartate aminotransferase, cytoplasmic (EC:2.6.1.1); GPI, glucose-6-phosphate isomerase (EC:5.3.1.9); HK, hexokinase (EC:2.7.1.1); IDH, isocitrate dehydrogenase (EC:1.1.1.42); LDH, L-lactate dehydrogenase (EC:1.1.1.27); MDH, malate dehydrogenase (EC:1.1.1.37); OGDH, 2-oxoglutarate dehydrogenase, (EC:1.2.4.2); LSC, succinyl-CoA synthetase (EC:6.2.1.4 6.2.1.5); PC, pyruvate carboxylase (EC:6.4.1.1); PGD, 6-phosphogluconate dehydrogenase (EC:1.1.1.44); PDH, pyruvate dehydrogenase (EC:1.2.4.1); PGK1, phosphoglycerate kinase (EC:2.7.2.3); PGM, phosphoglucomutase (EC:5.4.2.2); PFK, 6-phosphofructokinase 1 (EC:2.7.1.11); RPI, ribose 5-phosphate isomerase A (EC:5.3.1.6); SDH, succinate dehydrogenase (EC:1.3.5.1); TPI, triosephosphate isomerase (EC:5.3.1.1); TAL, transaldolase (EC:2.2.1.2); TKT, transketolase (EC:2.2.1.1). Reproduced with permission from [].

Text mining of the figure suggests these Homo sapiens genes: G6PD, PGD, GPI, TKT, GAPDH, PGK1, GOT1, CS, GLS, OGDH
